SPATA20 (Homo sapiens): relations recorded in Comparative Toxicogenomics Database
This database curates links between chemicals and genes. Its gene-to-gene pairs are inferred by rule, often only because both genes are linked to the same chemical, so the cited papers may not show a direct effect.

SPATA20 is affected by 2,3,7,8-tetrachlorodibenzodioxine [PMID 20106945, 21632981]; 4,4'-sulfonyldiphenol [PMID 31601247]; 5-aza-2'-deoxycytidine [PMID 23300844]; Arsenic [PMID 25304211]; CGP 52608 [PMID 28238834]; Copper [PMID 24690739]; Resveratrol [PMID 19167446]; Vitamin E [PMID 19244175]; acrolein [PMID 32699268]; acrylamide [PMID 32763439]; alpha-pinene [PMID 32699268]; aristolochic acid A [PMID 33212167]; atrazine [PMID 22378314]; benzo[a]pyrene [PMID 21632981, 27901495]; benzo[a]pyrene diol epoxide I [PMID 19150397]; bisphenol A [PMID 28582417, 29275510, 34947998]; cadmium atom [PMID 24376830]; cisplatin [PMID 23300844]; copper(II) sulfate [PMID 19549813]; coumestrol [PMID 19167446]; cyclosporin A [PMID 20106945, 25562108, 27989131]; disulfiram [PMID 24690739]; doxorubicin [PMID 29803840]; entinostat [PMID 27188386]; glycidyl methacrylate [PMID 36641056].
SPATA20 is affected by hydroquinone O-beta-D-glucopyranoside [PMID 17103032]; menadione [PMID 20044591]; ochratoxin A [PMID 29098329]; ozone [PMID 32699268]; paracetamol [PMID 26690555]; perfluorooctanoic acid [PMID 26879310]; tert-butyl hydroperoxide [PMID 15336504]; valproic acid [PMID 29154799]; volatile organic compound [PMID 32699268].
SPATA20 is in a complex with RORA.